A human disease entry

Genes:
- (HPC1) RNASEL (ribonuclease L)
- (HPC2) ELAC2 (elaC ribonuclease Z 2)
- (HPC9) HOXB13 (homeobox B13)
- (HPC12) EHBP1 (EH domain binding protein 1)
- (HPC13) MSMB (microseminoprotein beta)
- (HPCX3) AR (microseminoprotein beta)

Name of this disease: Hereditary prostate cancer
KEGG disease H02530
Category: Cancer

Hereditary prostate cancer (HPC) has been used to characterize families with a particularly strong history of prostate cancer and includes those families with either: three or more affected first-degree relatives, prostate cancer diagnosed in three successive generations of the same lineage, or two first-degree relatives both diagnosed with early-onset disease. Familial cancer loci have been found, but the genes that cause familial prostate cancer remain largely elusive.

Parent group:
- Prostate cancer

Classification:
- Human diseases in ICD-11 classification > 02 Neoplasms > Malignant neoplasms, except primary neoplasms of lymphoid, haematopoietic, central nervous system or related tissues > Malignant neoplasms, stated or presumed to be primary, of specified sites, except of lymphoid, haematopoietic, central nervous system or related tissues > Malignant neoplasms of male genital organs > 2C82  Malignant neoplasms of prostate

Cross-references:
- ICD-11: 2C82
- MeSH: C537243
- OMIM: 601518 614731 610997 611868 611928 301120

References:
- Wiklund F et al. Genetic analysis of the RNASEL gene in hereditary, familial, and sporadic prostate cancer. Clin Cancer Res 10:7150-6 (2004) PMID:15534086 [HPC1]
- Rebbeck TR et al. Association of HPC2/ELAC2 genotypes and prostate cancer. Am J Hum Genet 67:1014-9 (2000) PMID:10986046 [HPC2]
- Ewing CM et al. Germline mutations in HOXB13 and prostate-cancer risk. N Engl J Med 366:141-9 (2012) PMID:22236224 [HPC9]
- Ao X et al. Association between EHBP1 rs721048(A>G) polymorphism and prostate cancer susceptibility: a meta-analysis of 17 studies involving 150,678 subjects. Onco Targets Ther 8:1671-80 (2015) PMID:26185455 [HPC12]
- Lou H et al. Fine mapping and functional analysis of a common variant in MSMB on chromosome 10q11.2 associated with prostate cancer susceptibility. Proc Natl Acad Sci U S A 106:7933-8 (2009) PMID:19383797 [HPC13]
- Chang BL et al. Polymorphic GGC repeats in the androgen receptor gene are associated with hereditary and sporadic prostate cancer risk. Hum Genet 110:122-9 (2002) PMID:11935317 [HPCX3]
- Giri VN and Beebe-Dimmer JL. Familial prostate cancer. Semin Oncol 43:560-565 (2016) doi:10.1053/j.seminoncol.2016.08.001
